# NOP8

Organism: Saccharomyces cerevisiae S288C
Source: Gene Ontology annotations (SGD)

Repressed targets (1):
- RRP6 (S000005527), exosome nuclease subunit RRP6: target of ribonuclease inhibitor activity, direct assay, PMID 21747919

Regulator gene: S000005504, Nop8p
